ASPRV1 (Homo sapiens): relations recorded in Comparative Toxicogenomics Database
Pathway Commons computed the links between genes from records about chemicals. Many just mean that two genes share a chemical or a treatment in the cited papers.

ASPRV1 has its expression controlled by INS [PMID 28628672].
ASPRV1 has its state changed by CXCL8 [PMID 25435355, 28238931]; HSPA1A [PMID 25435355, 31730894].
ASPRV1 is affected by 3-isobutyl-1-methyl-7H-xanthine [PMID 28628672]; Arsenic [PMID 32525701]; Lactic Acid [PMID 30851411]; Lasiocarpine [PMID 32234424]; N(alpha)-methyl-L-tryptophan [PMID 22595364, 31054353]; S-(1,2-dichlorovinyl)-L-cysteine [PMID 35811015]; aflatoxin B1 [PMID 32234424]; aristolochic acid A [PMID 33212167]; benzo[a]pyrene [PMID 25435355, 27901495, 32234424]; bis(2-ethylhexyl) phthalate [PMID 31163220]; bisphenol A [PMID 25181051, 28628672, 31601247, 31715268]; bisphenol F [PMID 28628672]; cadmium atom [PMID 35301059]; copper(II) sulfate [PMID 19549813]; dexamethasone [PMID 28628672]; hydroquinone [PMID 31256213]; indometacin [PMID 28628672]; quercetin [PMID 21632981]; sunitinib [PMID 31533062]; tris(2-butoxyethyl) phosphate [PMID 29024780]; valproic acid [PMID 29154799].